RHEA:82615: 5,7-dihydroxy-4,6-dimethylphthalide + (2E,6E)-farnesyl diphosphate = (E,E)-farnesyl-5,7-dihydroxy-4,6-dimethylphthalide + diphosphate + H(+)

Left side:
- 5,7-dihydroxy-4,6-dimethylphthalide: CHEBI:232027; formula C10H10O4, charge 0; SMILES Cc1c(O)c(C)c2c(c1O)C(=O)OC2
- (2E,6E)-farnesyl diphosphate [2-trans,6-trans-farnesyl diphosphate(3−)]: CHEBI:175763; formula C15H25O7P2, charge -3; SMILES CC(C)=CCC/C(C)=C/CC/C(C)=C/COP(=O)([O-])OP(=O)([O-])[O-]
Right side:
- (E,E)-farnesyl-5,7-dihydroxy-4,6-dimethylphthalide [(E,E)-farnesyl-5,7-dihydroxy-4,6-dimethylphthalide(1−)]: CHEBI:232430; formula C25H33O4, charge -1; SMILES CC(C)=CCC/C(C)=C/CC/C(C)=C/C[C@@]1(C)C(=O)C(C)=C([O-])C2=C1COC2=O
- diphosphate [diphosphate(3−)]: CHEBI:33019; formula HO7P2, charge -3; SMILES O=P([O-])([O-])OP(=O)([O-])O
- H(+) [hydron]: CHEBI:15378; formula H, charge 1; SMILES [H+]
Reaction SMILES (left to right): CC1=C(O)C(C)=C2COC(=O)C2=C1O.CC(C)=CCC/C(C)=C/CC/C(C)=C/COP(=O)([O-])OP(=O)([O-])[O-]>>CC(C)=CCC/C(C)=C/CC/C(C)=C/C[C@@]1(C)C(=O)C(C)=C([O-])C2=C1COC2=O.O=P([O-])([O-])OP(=O)([O-])O.[H+]
Status: approved, chemically balanced.
Cross-references: MetaCyc RXN-16078

Literature: PMID:25216349
